Betaine
Mus musculus, Comparative Toxicogenomics Database, MeSH D001622

Betaine results in decreased expression of mRNA:
- Ahcy, Cpt1a, Dnmt3b, Hspa5, Ppara (PMID 22945834)

Betaine results in increased expression of mRNA:
- Dnmt1 (PMID 22945834)

Interactions in context:
- [Methionine co-treated with Choline co-treated with Folic Acid co-treated with Betaine co-treated with Vitamin B 12 co-treated with Zinc co-treated with Phenobarbital] results in increased expression of ABCC4 mRNA (PMID 33549593)
- [Methionine co-treated with Choline co-treated with Folic Acid co-treated with Betaine co-treated with Vitamin B 12 co-treated with Zinc] results in decreased expression of ACACB mRNA (PMID 33549593)
- [Methionine co-treated with Choline co-treated with Folic Acid co-treated with Betaine co-treated with Vitamin B 12 co-treated with Zinc co-treated with Phenobarbital] results in increased expression of ADGRG2 mRNA (PMID 33549593)
- [Methionine co-treated with Choline co-treated with Folic Acid co-treated with Betaine co-treated with Vitamin B 12 co-treated with Zinc co-treated with Phenobarbital] results in increased expression of AKR1B7 mRNA (PMID 33549593)
- [Betaine co-treated with Choline co-treated with Folic Acid co-treated with Methionine co-treated with Vitamin B 12 co-treated with Zinc Sulfate co-treated with Ethanol] results in increased expression of ALDH2 protein (PMID 20118189)
- Betaine inhibits the reaction [Azacitidine results in decreased methylation of APP promoter] (PMID 19635394)
- Betaine inhibits the reaction [Azacitidine results in increased expression of and results in increased cleavage of APP protein] (PMID 19635394)
- Betaine inhibits the reaction [S-Adenosylhomocysteine results in decreased methylation of APP promoter] (PMID 19635394)
- Betaine inhibits the reaction [S-Adenosylhomocysteine results in increased expression of and results in increased cleavage of APP protein] (PMID 19635394)
- ATP7B protein mutant form promotes the reaction [Betaine results in increased abundance of S-Adenosylmethionine] (PMID 22945834)
- Betaine inhibits the reaction [ATP7B protein mutant form results in increased abundance of Copper] (PMID 22945834)
- Betaine inhibits the reaction [ATP7B protein mutant form results in increased expression of TNF mRNA] (PMID 22945834)
- [Folic Acid co-treated with Vitamin B 12 co-treated with Betaine co-treated with Choline] results in increased methylation of AXIN1 gene (PMID 16868943)
- [Betaine co-treated with Choline co-treated with Folic Acid co-treated with Methionine co-treated with Vitamin B 12 co-treated with Zinc Sulfate co-treated with Ethanol] results in increased activity of CAT protein (PMID 20118189)
- Betaine inhibits the reaction [sodium arsenite results in decreased activity of CAT protein] (PMID 36087182)
- [Methionine co-treated with Choline co-treated with Folic Acid co-treated with Betaine co-treated with Vitamin B 12 co-treated with Zinc co-treated with Phenobarbital] results in increased expression of CDK1 mRNA (PMID 33549593)
- [Methionine co-treated with Choline co-treated with Folic Acid co-treated with Betaine co-treated with Vitamin B 12 co-treated with Zinc co-treated with Phenobarbital] results in increased expression of CES2C mRNA (PMID 33549593)
- [Methionine co-treated with Choline co-treated with Folic Acid co-treated with Betaine co-treated with Vitamin B 12 co-treated with Zinc co-treated with Phenobarbital] results in increased expression of CLCF1 mRNA (PMID 33549593)
- Betaine inhibits the reaction [CPT1A protein mutant form results in decreased expression of DNMT1 mRNA] (PMID 22945834)
- [Methionine co-treated with Choline co-treated with Folic Acid co-treated with Betaine co-treated with Vitamin B 12 co-treated with Zinc co-treated with Phenobarbital] results in increased expression of CYP26A1 mRNA (PMID 33549593)
- [Methionine co-treated with Choline co-treated with Folic Acid co-treated with Betaine co-treated with Vitamin B 12 co-treated with Zinc co-treated with Phenobarbital] results in increased expression of CYP2B10 mRNA (PMID 33549593)
- [Methionine co-treated with Choline co-treated with Folic Acid co-treated with Betaine co-treated with Vitamin B 12 co-treated with Zinc co-treated with Phenobarbital] results in increased expression of CYP2C55 mRNA (PMID 33549593)
- [Methionine co-treated with Choline co-treated with Folic Acid co-treated with Betaine co-treated with Vitamin B 12 co-treated with Zinc co-treated with Phenobarbital] results in increased expression of CYP2D9 mRNA (PMID 33549593)
- [Methionine co-treated with Choline co-treated with Folic Acid co-treated with Betaine co-treated with Vitamin B 12 co-treated with Zinc] results in increased expression of CYP2D9 mRNA (PMID 33549593)
- [Betaine co-treated with Choline co-treated with Folic Acid co-treated with Methionine co-treated with Vitamin B 12 co-treated with Zinc Sulfate] inhibits the reaction [Ethanol results in increased expression of CYP2E1 protein] (PMID 20118189)
- [Betaine co-treated with Choline co-treated with Folic Acid co-treated with Methionine co-treated with Vitamin B 12 co-treated with Zinc Sulfate co-treated with Ethanol] results in increased expression of CYP4A10 protein (PMID 20118189)
- [Methionine co-treated with Choline co-treated with Folic Acid co-treated with Betaine co-treated with Vitamin B 12 co-treated with Zinc] results in decreased expression of DEPP1 mRNA (PMID 33549593)
- [Methionine co-treated with Choline co-treated with Folic Acid co-treated with Betaine co-treated with Vitamin B 12 co-treated with Zinc] results in decreased expression of E2F8 mRNA (PMID 33549593)
- [Methionine co-treated with Choline co-treated with Folic Acid co-treated with Betaine co-treated with Vitamin B 12 co-treated with Zinc] results in decreased expression of EGFR mRNA (PMID 33549593)
- [Methionine co-treated with Choline co-treated with Folic Acid co-treated with Betaine co-treated with Vitamin B 12 co-treated with Zinc] results in decreased expression of EGR1 mRNA (PMID 33549593)
- [Methionine co-treated with Choline co-treated with Folic Acid co-treated with Betaine co-treated with Vitamin B 12 co-treated with Zinc co-treated with Phenobarbital] results in increased expression of ESCO2 mRNA (PMID 33549593)
- [Methionine co-treated with Choline co-treated with Folic Acid co-treated with Betaine co-treated with Vitamin B 12 co-treated with Zinc] results in decreased expression of FABP5 mRNA (PMID 33549593)
- [Methionine co-treated with Choline co-treated with Folic Acid co-treated with Betaine co-treated with Vitamin B 12 co-treated with Zinc co-treated with Phenobarbital] results in increased expression of GADD45B mRNA (PMID 33549593)
- [Methionine co-treated with Choline co-treated with Folic Acid co-treated with Betaine co-treated with Vitamin B 12 co-treated with Zinc] results in decreased expression of GADD45G mRNA (PMID 33549593)
- [Methionine co-treated with Choline co-treated with Folic Acid co-treated with Betaine co-treated with Vitamin B 12 co-treated with Zinc] results in increased expression of GCK mRNA (PMID 33549593)
- [Methionine co-treated with Choline co-treated with Folic Acid co-treated with Betaine co-treated with Vitamin B 12 co-treated with Zinc co-treated with Phenobarbital] results in increased expression of GNA14 mRNA (PMID 33549593)
- [Methionine co-treated with Choline co-treated with Folic Acid co-treated with Betaine co-treated with Vitamin B 12 co-treated with Zinc] results in decreased expression of GPCPD1 mRNA (PMID 33549593)
- Betaine inhibits the reaction [Acetaminophen results in increased activity of GPT protein] (PMID 32081044)
- Betaine inhibits the reaction [sodium arsenite results in increased activity of GPT protein] (PMID 36087182)
- [Methionine co-treated with Choline co-treated with Folic Acid co-treated with Betaine co-treated with Vitamin B 12 co-treated with Zinc co-treated with Phenobarbital] results in increased expression of GSTA5 mRNA (PMID 33549593)
- [Methionine co-treated with Choline co-treated with Folic Acid co-treated with Betaine co-treated with Vitamin B 12 co-treated with Zinc] results in increased expression of GSTA5 mRNA (PMID 33549593)
- [Methionine co-treated with Choline co-treated with Folic Acid co-treated with Betaine co-treated with Vitamin B 12 co-treated with Zinc co-treated with Phenobarbital] results in increased expression of GSTM3 mRNA (PMID 33549593)
- Betaine inhibits the reaction [Acetaminophen results in increased expression of HMOX1 mRNA] (PMID 32081044)
- Betaine inhibits the reaction [Acetaminophen results in increased expression of HMOX1 protein] (PMID 32081044)
- IDH2 protein mutant form results in increased abundance of Betaine (PMID 27469509)
- Triazines inhibits the reaction [IDH2 protein mutant form results in increased abundance of Betaine] (PMID 27469509)
- [Methionine co-treated with Choline co-treated with Folic Acid co-treated with Betaine co-treated with Vitamin B 12 co-treated with Zinc] results in decreased expression of IRS2 mRNA (PMID 33549593)
- [Methionine co-treated with Choline co-treated with Folic Acid co-treated with Betaine co-treated with Vitamin B 12 co-treated with Zinc] results in decreased expression of ITGA8 mRNA (PMID 33549593)
- [Methionine co-treated with Choline co-treated with Folic Acid co-treated with Betaine co-treated with Vitamin B 12 co-treated with Zinc] results in decreased expression of ITGB4 mRNA (PMID 33549593)
- [Methionine co-treated with Choline co-treated with Folic Acid co-treated with Betaine co-treated with Vitamin B 12 co-treated with Zinc co-treated with Phenobarbital] results in increased expression of KRT4 mRNA (PMID 33549593)
- [Methionine co-treated with Choline co-treated with Folic Acid co-treated with Betaine co-treated with Vitamin B 12 co-treated with Zinc] results in decreased expression of LEPR mRNA (PMID 33549593)
- [Methionine co-treated with Choline co-treated with Folic Acid co-treated with Betaine co-treated with Vitamin B 12 co-treated with Zinc co-treated with Phenobarbital] results in increased expression of LRATD1 mRNA (PMID 33549593)
- [Methionine co-treated with Choline co-treated with Folic Acid co-treated with Betaine co-treated with Vitamin B 12 co-treated with Zinc co-treated with Phenobarbital] results in increased expression of LRRC24 mRNA (PMID 33549593)
- [Methionine co-treated with Choline co-treated with Folic Acid co-treated with Betaine co-treated with Vitamin B 12 co-treated with Zinc] results in decreased expression of MAP4K1 mRNA (PMID 33549593)
- [Methionine co-treated with Choline co-treated with Folic Acid co-treated with Betaine co-treated with Vitamin B 12 co-treated with Zinc co-treated with Phenobarbital] results in increased expression of MCM5 mRNA (PMID 33549593)
- [Methionine co-treated with Choline co-treated with Folic Acid co-treated with Betaine co-treated with Vitamin B 12 co-treated with Zinc co-treated with Phenobarbital] results in increased expression of MCM6 mRNA (PMID 33549593)
- [Methionine co-treated with Choline co-treated with Folic Acid co-treated with Betaine co-treated with Vitamin B 12 co-treated with Zinc co-treated with Phenobarbital] results in increased expression of MICAL1 mRNA (PMID 33549593)
- [Methionine co-treated with Choline co-treated with Folic Acid co-treated with Betaine co-treated with Vitamin B 12 co-treated with Zinc co-treated with Phenobarbital] results in increased expression of MKI67 mRNA (PMID 33549593)
- [Methionine co-treated with Choline co-treated with Folic Acid co-treated with Betaine co-treated with Vitamin B 12 co-treated with Zinc] results in decreased expression of MYCL mRNA (PMID 33549593)
- Betaine inhibits the reaction [Acetaminophen results in increased expression of NFE2L2 mRNA] (PMID 32081044)
- Betaine inhibits the reaction [Acetaminophen results in increased expression of NFE2L2 protein] (PMID 32081044)
- [Methionine co-treated with Choline co-treated with Folic Acid co-treated with Betaine co-treated with Vitamin B 12 co-treated with Zinc] results in decreased expression of NLRP12 mRNA (PMID 33549593)
- Betaine inhibits the reaction [S-Adenosylhomocysteine results in decreased expression of OGG1 protein] (PMID 22064374)
- Betaine inhibits the reaction [S-Adenosylhomocysteine results in decreased methylation of OGG1 promoter] (PMID 22064374)
- [Methionine co-treated with Choline co-treated with Folic Acid co-treated with Betaine co-treated with Vitamin B 12 co-treated with Zinc] results in increased expression of PER2 mRNA (PMID 33549593)
- [Betaine co-treated with Choline co-treated with Folic Acid co-treated with Methionine co-treated with Vitamin B 12 co-treated with Zinc Sulfate co-treated with Ethanol] results in increased expression of PPARA protein (PMID 20118189)
- [Methionine co-treated with Choline co-treated with Folic Acid co-treated with Betaine co-treated with Vitamin B 12 co-treated with Zinc] results in decreased expression of PPP1R3G mRNA (PMID 33549593)
- Betaine inhibits the reaction [Ethanol results in decreased methylation of PPP2CA protein] (PMID 32492475)
- [Methionine co-treated with Choline co-treated with Folic Acid co-treated with Betaine co-treated with Vitamin B 12 co-treated with Zinc co-treated with Phenobarbital] results in increased expression of PRSS8 mRNA (PMID 33549593)
- Betaine inhibits the reaction [Azacitidine results in decreased methylation of PSEN1 promoter] (PMID 19635394)
- Betaine inhibits the reaction [S-Adenosylhomocysteine results in decreased methylation of PSEN1 promoter] (PMID 19635394)
- [Methionine co-treated with Choline co-treated with Folic Acid co-treated with Betaine co-treated with Vitamin B 12 co-treated with Zinc] results in decreased expression of RFX4 mRNA (PMID 33549593)
- [Methionine co-treated with Choline co-treated with Folic Acid co-treated with Betaine co-treated with Vitamin B 12 co-treated with Zinc] results in decreased expression of RGS16 mRNA (PMID 33549593)
- [Methionine co-treated with Choline co-treated with Folic Acid co-treated with Betaine co-treated with Vitamin B 12 co-treated with Zinc co-treated with Phenobarbital] results in increased expression of RRM2 mRNA (PMID 33549593)
- [Methionine co-treated with Choline co-treated with Folic Acid co-treated with Betaine co-treated with Vitamin B 12 co-treated with Zinc co-treated with Phenobarbital] results in increased expression of S100A8 mRNA (PMID 33549593)
- Betaine inhibits the reaction [SLC22A27 protein alternative form results in increased uptake of Carnitine] (PMID 20332632)
- [Methionine co-treated with Choline co-treated with Folic Acid co-treated with Betaine co-treated with Vitamin B 12 co-treated with Zinc] results in decreased expression of SLC25A30 mRNA (PMID 33549593)
- SLC36A1 protein results in increased uptake of Betaine (PMID 18845132)
- Betaine inhibits the reaction [Lipopolysaccharides results in increased expression of SLC6A12 mRNA] (PMID 22053950)
- SLC6A20B protein results in increased uptake of Betaine (PMID 18845132)
- [Methionine co-treated with Choline co-treated with Folic Acid co-treated with Betaine co-treated with Vitamin B 12 co-treated with Zinc] results in decreased expression of SOCS2 mRNA (PMID 33549593)
- [Methionine co-treated with Choline co-treated with Folic Acid co-treated with Betaine co-treated with Vitamin B 12 co-treated with Zinc co-treated with Phenobarbital] results in increased expression of SULT1E1 mRNA (PMID 33549593)
- Betaine inhibits the reaction [sodium arsenite results in increased expression of TNF protein] (PMID 36087182)
- [Methionine co-treated with Choline co-treated with Folic Acid co-treated with Betaine co-treated with Vitamin B 12 co-treated with Zinc] results in decreased expression of ULK1 mRNA (PMID 33549593)
- [Methionine co-treated with Choline co-treated with Folic Acid co-treated with Betaine co-treated with Vitamin B 12 co-treated with Zinc] results in increased expression of USP2 mRNA (PMID 33549593)
- [Methionine co-treated with Choline co-treated with Folic Acid co-treated with Betaine co-treated with Vitamin B 12 co-treated with Zinc] results in decreased expression of VNN1 mRNA (PMID 33549593)

Effects on cell and tissue processes:
- Betaine inhibits the reaction [sodium arsenite results in increased alkaline phosphatase activity], in Serum (PMID 36087182)
- [Dextran Sulfate affects amine metabolic process] which results in decreased abundance of Betaine, in Testis (PMID 35093514)
- [Glucose affects amine metabolic process] which results in decreased abundance of Betaine, in Islets of Langerhans (PMID 40638403)
- imeglimin inhibits the reaction [[Glucose affects amine metabolic process] which results in decreased abundance of Betaine], in Islets of Langerhans (PMID 40638403)
- [bisphenol A affects amino-acid betaine metabolic process] which results in decreased abundance of Betaine, in Liver (PMID 31778932)
- [bisphenol S affects amino-acid betaine metabolic process] which results in decreased abundance of Betaine, in Liver (PMID 31778932)
- [decabromodiphenyl ethane affects amino-acid betaine metabolic process] which results in decreased abundance of Betaine, in Liver (PMID 35817173)
- [Endosulfan affects amino-acid betaine metabolic process] which results in decreased abundance of Betaine, in Testis (PMID 30502743)
- Betaine inhibits the reaction [sodium arsenite results in increased detection of oxidative stress], in Liver (PMID 36087182)
- Betaine results in decreased DNA hypomethylation, in Liver (PMID 22945834)
- [Methionine co-treated with Choline co-treated with Folic Acid co-treated with Betaine co-treated with Vitamin B 12 co-treated with Zinc] inhibits the reaction [[Phenobarbital affects DNA methylation] which results in decreased abundance of 5-hydroxymethylcytosine], in Liver (PMID 33549593)
- Betaine inhibits the reaction [[Acetaminophen affects glutathione metabolic process] which results in decreased abundance of Glutathione], in Liver (PMID 32081044)
- Betaine inhibits the reaction [[sodium arsenite results in increased glutathione metabolic process] which results in decreased abundance of Glutathione], in Liver (PMID 36087182)
- Betaine inhibits the reaction [[sodium arsenite results in increased glutathione metabolic process] which results in increased abundance of Malondialdehyde], in Liver (PMID 36087182)
- Betaine inhibits the reaction [sodium arsenite results in decreased glutathione peroxidase activity], in Liver (PMID 36087182)
- Betaine inhibits the reaction [sodium arsenite results in increased inflammatory response], in Liver (PMID 36087182)
- Betaine inhibits the reaction [[sodium arsenite results in increased inflammatory response] which results in increased abundance of Nitric Oxide], in Liver (PMID 36087182)
- Betaine inhibits the reaction [[sodium arsenite results in increased inflammatory response] which results in increased expression of TNF protein], in Liver (PMID 36087182)
- Betaine inhibits the reaction [Acetaminophen results in increased L-aspartate:2-oxoglutarate aminotransferase activity], in Serum (PMID 32081044)
- Betaine inhibits the reaction [sodium arsenite results in increased L-aspartate:2-oxoglutarate aminotransferase activity], in Serum (PMID 36087182)
- Betaine inhibits the reaction [Acetaminophen results in increased leukocyte migration involved in inflammatory response], in Liver (PMID 32081044)
- Betaine inhibits the reaction [[Acetaminophen results in increased lipid oxidation] which results in increased abundance of Malondialdehyde], in Liver (PMID 32081044)
- Betaine inhibits the reaction [Acetaminophen results in increased necrotic cell death], in Liver (PMID 32081044)
- Betaine inhibits the reaction [Ethanol results in increased positive regulation of apoptotic process], in Liver (PMID 32492475)
- Betaine inhibits the reaction [Ethanol results in increased positive regulation of sequestering of triglyceride], in Liver (PMID 32492475)
- [cyanoginosin LR affects regulation of metabolic process] which results in increased abundance of Betaine, in Serum (PMID 26984711)
- Betaine inhibits the reaction [sodium arsenite results in decreased superoxide dismutase activity], in Liver (PMID 36087182)
